Kinetic measurements of one enzymatic reaction
Rattus norvegicus: unspecific monooxygenase (EC 1.14.14.1).
  - forward direction; rate law Michaelis-Menten; pH 7.4, 37 °C; concentration(Bufuralol) 5e-08 to 0.0001 M, Km(Bufuralol) 3.7e-08 ± 5e-09 M, Vmax 0.01117 ± 0.0008333 mol s^-1 g^-1, concentration(NADP+) 0.0013 M, concentration(unknown compound) 0.04 mg/ml
  - forward direction; rate law Michaelis-Menten; pH 7.4, 37 °C; concentration(NADP+) 0.0013 M, Km(Bufuralol) 3.9e-08 ± 4e-09 M, concentration(unknown compound) 0.04 mg/ml, Vmax 0.01133 ± 0.0005 mol s^-1 g^-1, concentration(Bufuralol) 5e-08 to 0.0001 M
  - forward direction; rate law Michaelis-Menten; pH 7.4, 37 °C; Km(Bufuralol) 5.1e-08 ± 4e-08 M, concentration(unknown compound) 0.04 mg/ml, concentration(NADP+) 0.0013 M, Vmax 0.01233 ± 0.001 mol s^-1 g^-1, concentration(Bufuralol) 5e-08 to 0.0001 M
  - forward direction; rate law Michaelis-Menten; pH 7.4, 37 °C; Km(Bufuralol) 4.9e-08 ± 5e-08 M, Vmax 0.01317 ± 0.0006667 mol s^-1 g^-1, concentration(unknown compound) 0.04 mg/ml, concentration(Bufuralol) 5e-08 to 0.0001 M, concentration(NADP+) 0.0013 M
  - forward direction; rate law Michaelis-Menten; recombinant; pH 7.4, 37 °C; concentration(Bufuralol) 5e-08 to 0.0001 M, concentration(NADP+) 0.0013 M, kcat 0.04833 ± 0.003333 s^-1, Km(Bufuralol) 9.5e-06 ± 8e-07 M, concentration(unknown compound) 2e-08 M
  - forward direction; rate law Michaelis-Menten; recombinant; pH 7.4, 37 °C; kcat 0.105 ± 0.003333 s^-1, concentration(Bufuralol) 5e-08 to 0.0001 M, concentration(unknown compound) 2e-08 M, concentration(NADP+) 0.0013 M, Km(Bufuralol) 4.4e-08 ± 4e-09 M
  - forward direction; rate law Michaelis-Menten; recombinant; pH 7.4, 37 °C; kcat 0.1417 ± 0.001667 s^-1, concentration(Bufuralol) 5e-08 to 0.0001 M, concentration(unknown compound) 2e-08 M, concentration(NADP+) 0.0013 M, Km(Bufuralol) 1.5e-05 ± 7e-07 M
  - forward direction; rate law Michaelis-Menten; pH 7.4, 37 °C; Vmax 0.02333 ± 0.003333 mol s^-1 g^-1, concentration(NADP+) 0.0013 M, concentration(Bufuralol) 5e-08 to 0.0001 M, Km(Bufuralol) 6.4e-06 ± 6e-07 M, concentration(unknown compound) 0.04 mg/ml
  - forward direction; rate law Michaelis-Menten; pH 7.4, 37 °C; concentration(Bufuralol) 5e-08 to 0.0001 M, Km(Bufuralol) 5.3e-06 ± 3e-07 M, concentration(NADP+) 0.0013 M, concentration(unknown compound) 0.04 mg/ml, Vmax 0.02167 ± 0.003333 mol s^-1 g^-1
Rattus norvegicus: unspecific monooxygenase (EC 1.14.14.1), Cyp2d3 (P12938). Source: Developmental changes in the catalytic activity and expression of CYP2D isoforms in the rat liver (PMID 9929501).
  - forward direction; tissue liver; rate law Michaelis-Menten; recombinant; pH 7.4, 37 °C; concentration(unknown compound) 2e-08 M, Km(Bufuralol) 1.7e-05 ± 1.2e-06 M, kcat 0.1333 ± 0.003333 s^-1, concentration(NADP+) 0.0013 M, concentration(Bufuralol) 5e-08 to 0.0001 M

Reaction: NADP+ + Bufuralol <-> H+ + NADPH + 1-Hydroxy bufuralol (SABIO-RK)